Gene regulation of ESRRG and Wnt signaling
Estrogen-related receptor gamma functions as a tumor suppressor in gastric cancer. Myoung-Hee Kang, et al. Nat Commun. 2018;9:1920. PMC5954140, Fig. 7

Schematic diagram of the gene regulation of ESRRG and Wnt signaling. a ESRRG induces β-catenin degradation via an unknown mechanism and inhibits the binding of the Wnt component TCF/LEF to the CCND1 gene promoter region by direct interaction, thus potentially repressing the Wnt signaling pathway and blocking tumorigenesis. b The balance of ESRRG and Wnt signaling activity is crucial for tumor suppression or formation in GC

Automatic matches of the figure's words to Homo sapiens gene names (unchecked): ESRRG, ESRG, CTNNB1, TCF4, LEF1, CCND1
